Relations of Homo sapiens PAFAH1B3 in HumanCyc, through Pathway Commons
The pairs below are inferred automatically from reactions and complexes. Any citations are for those, not for the pair itself.

PAFAH1B3 catalyses a step that follows the step catalysed by LPCAT1; LPCAT2.
PAFAH1B3 catalyses a step that precedes the step catalysed by ACSS1; ACSS2 [PMID 7669037, 8028668, 8955149, 10843999, 12623130]; ACSS3; LPCAT1; LPCAT2.
PAFAH1B3 controls consumption of 2-acetyl-1-alkyl-sn-glycero-3-phosphocholine [PMID 7669037, 8028668, 8955149].
PAFAH1B3 controls production of 1-alkyl-sn-glycero-3-phosphocholine [PMID 7669037, 8028668, 8955149]; acetate [PMID 7669037, 8028668, 8955149].
PAFAH1B3 is in a complex with PAFAH1B1; PAFAH1B2.